Pathway figure: Biological Functions and Regulatory Mechanisms of Fatty Acid Binding Protein 5 in Various Diseases
Paper: The Biological Functions and Regulatory Mechanisms of Fatty Acid Binding Protein 5 in Various Diseases. Binyue Xu, et al. Front Cell Dev Biol. 2022;10:857919. PMC9013884, F7
Automatic matches of the figure's words to Homo sapiens gene names (unchecked): FAS, STAT3, FAAH, NGF, EGFR, GIP, MMP2, MMP9, TH, IFNGR1, IFNGR2
Automatic matches of the figure's words to Mus musculus gene names (unchecked): Apo, Fas, Stat3, Faah, Ngf, Egfr, Gip, Mmp2, Mmp9, Th, tm, Ifngr1, Ifngr2, Od

Caption: The role and mechanism of FABP5 in tumorigenesis and cancer development. FABP5 plays critical roles in cancer initiation and progression through the AKT pathway, NF-κB pathway, IL pathway, EGFR pathway, p53 pathway, and so on. AA: arachidonic acid; AEA: endocannabinoid anandamide; CRABP: cytosolic retinoic acid-binding protein; DPPC: dipalmitoyl phosphatidyl choline; EGFR: epidermal growth factor receptors; ERK: extracellular regulated protein kinases. FAAH: fatty acid amide hydrolase; FAS: fatty acids; FFA: free fatty acids; FABP5: fatty acid binding protein 5; GIP: glucose-dependent insulinotropic polypeptide; IFN: interferon; IL: interleukin; LCFAS: long-chain fatty acids; MMP: matrix metalloproteinase; NF-κB: nuclear factor-kappa B; NGF: nerve growth factor; PI3K: phophatidylinositol-3-kinase; PPAR: peroxisome proliferator-activated receptor; PPRE: proliferator-activated response element; RAR: retinoic acid receptor; ROS: reactive oxygen species; STAT: signal transducer and activator of transcription; Tc: cytotoxic T cell, CD8+ T cell; Th: helper T cell, CD4+ T cell; Treg: regulatory T cell; Tm: memory T cell.
